IGFBP1: innate immunity interactions
Curated in InnateDB. Organism: Homo sapiens.

- IGFBP1 interacts with CEBPB (physical association; IGFBP1 dna). chromatin immunoprecipitation assay, hepatocyte, hepatoma cell line, PMID 22745191
- IGFBP1 interacts with FOXO3 (physical association; IGFBP1 dna). electrophoretic mobility supershift assay, kidney cell line, PMID 10102273; unspecified method, PMID 7688722; unspecified method, PMID 16687394
- IGFBP1 interacts with HMGA1 (physical association; IGFBP1 dna). unspecified method, PMID 9322942; chromatin immunoprecipitation assay, hepatocyte, hepatoma cell line, PMID 22745191
- IGFBP1 interacts with HNF1A (physical association; IGFBP1 dna). unspecified method, PMID 1701175; chromatin immunoprecipitation assay, hepatocyte, hepatoma cell line, PMID 22745191
- IGFBP1 interacts with MED1 (physical association; IGFBP1 dna). chromatin immunoprecipitation assays, epithelial cell, osteosarcoma cell line, PMID 16239257
- IGFBP1 interacts with MED14 (transcriptional regulation; IGFBP1 dna). chromatin immunoprecipitation assays, epithelial cell, osteosarcoma cell line, PMID 16239257
- IGFBP1 interacts with NR3C1 (physical association; IGFBP1 dna). unspecified method, PMID 7983014; chromatin immunoprecipitation assays, epithelial cell, osteosarcoma cell line, PMID 16239257